L-methionine biosynthesis via salvage pathway in Yersinia pestis

Class: Amino-acid biosynthesis

Sub-pathway: S-methyl-5-thio-alpha-D-ribose 1-phosphate from S-methyl-5'-thioadenosine (hydrolase route)
Step 1 of 2: 5'-methylthioadenosine/S-adenosylhomocysteine nucleosidase, gene mtnN (YPO3384), UniProt Q7CKD4, EC 3.2.2.9
  S-adenosyl-L-homocysteine + H2O = S-(5-deoxy-D-ribos-5-yl)-L-homocysteine + adenine [RHEA:17805]
  S-methyl-5'-thioadenosine + H2O = 5-(methylsulfanyl)-D-ribose + adenine [RHEA:13617]
  5'-deoxyadenosine + H2O => 5-deoxy-D-ribose + adenine [RHEA:29859]
  Evidence for the pathway: by sequence model
